GRSF1: pathway-derived functional interactions
Reactome functional interaction network. Organism: Homo sapiens.

- GRSF1 acts on [activation] FAU, RPL10, RPL10A, RPL11, RPL12, RPL13, RPL13A, RPL14, RPL15, RPL17, RPL18, RPL18A, RPL19, RPL21, RPL22, RPL23, RPL23A, RPL24, RPL26, RPL27, RPL27A, RPL28, RPL29, RPL3, RPL30, RPL31, RPL32, RPL34, RPL35, RPL35A, RPL36, RPL36A, RPL37, RPL37A, RPL38, RPL39, RPL4, RPL41, RPL5, RPL6, RPL7, RPL7A, RPL8, RPL9, RPLP0, RPLP1, RPLP2, RPS10, RPS11, RPS12, RPS13, RPS14, RPS15, RPS15A, RPS16, RPS17, RPS18, RPS19, RPS2, RPS20, RPS21, RPS23, RPS24, RPS25, RPS26, RPS27, RPS27A, RPS28, RPS29, RPS3, RPS3A, RPS4X, RPS4Y1, RPS5, RPS6, RPS7, RPS8, RPS9, RPSA, UBA52.
- GRSF1 is functionally linked, without direction, to [same reaction] DNAJC3.